Phosphatidylglycerol biosynthesis in Staphylococcus epidermidis (strain ATCC 12228 / FDA PCI 1200)

Class: Phospholipid metabolism

Sub-pathway: phosphatidylglycerol from CDP-diacylglycerol
Step 1 of 2: CDP-diacylglycerol--glycerol-3-phosphate 3-phosphatidyltransferase, gene pgsA (SE_0960), UniProt Q8CPF7, EC 2.7.8.5
  a CDP-1,2-diacyl-sn-glycerol + sn-glycerol 3-phosphate = a 1,2-diacyl-sn-glycero-3-phospho-(1'-sn-glycero-3'-phosphate) + CMP + H(+) [RHEA:12593]
  Location: Cell membrane; Multi-pass membrane protein
